Metarhodopsin (cpd03512) in ModelSEED biochemistry

formula C20H28R, charge 0, mass 269.0; SMILES *=C/C=C(C)/C=C/C=C(C)/C=C/C1=C(C)CCCC1(C)C

KEGG C05916; BiGG metarhodopsin

Formed in:
- Retinal <=> Metarhodopsin (rxn01533)
- Lumirhodopsin <=> Metarhodopsin (rxn04144)
Consumed in:
- H2O + Metarhodopsin <=> 2 H+ + Retinal (rxn35461)